Complex: Atp2a1-Bcl2 complex
Organism: Rattus norvegicus
Source: CORUM 5.0

Subunits:
1. Atp2a1
2. Bcl2